Organism: Homo sapiens
Category: Metabolite Pathway / Drug Metabolism

Summary
Citalopram is a selective serotonin reuptake inhibitor that exerts antidepressive effects by selectively inhibiting serotonin reuptake in the brain. It does so by competing for the same binding site as serotonin on the the sodium-dependent serotonin transporter (SLC6A4). This increases the concentrations of serotonin in the synaptic cleft and reverses the state of low concentration seen in depression. Higher concentration of serotonin has also been shown to have long-term neuromodulatory effects. Binding of serotonin to certain serotonin receptors activate adenylate cyclase, which produces cAMP. cAMP activates protein kinase A which activates cAMP-responsive binding protein 1 (CREB-1). CREB-1 enters the nucleus and affects transcription of brain-derived neurotrophic factor (BDNF). BDNF subsequently stimulates neurogenesis, which may contribute to the long-term reversal of depression.

Reactions and transport
1. Citalopram + Water + Oxygen => Hydrogen peroxide + Citalopram N-oxide; enzyme: Cytochrome P450 2D6 (CYP2D6); EC 1.14.14.1; in Endoplasmic Reticulum Membrane
2. Water + Citalopram + Oxygen => Citalopram aldehyde + Hydrogen peroxide + Dimethylamine; enzyme: Amine oxidase [flavin-containing] B (MAOB), Amine oxidase [flavin-containing] A (MAOA); EC 1.4.3.4; in Mitochondrion
3. Oxygen + Citalopram aldehyde + Water => Hydrogen peroxide + Citalopram propionic acid; enzyme: Aldehyde oxidase (AOX1); in Cytoplasm
4. Citalopram + NADH + Oxygen => Water + Formaldehyde + NAD + N-Desmethylcitalopram; enzyme: Cytochrome P450 2D6 (CYP2D6), Cytochrome P450 3A7 (CYP3A7), Cytochrome P450 2C19 (CYP2C19); EC 1.14.14.1; in Endoplasmic Reticulum Membrane
5. Water + N-Desmethylcitalopram + Oxygen => Citalopram aldehyde + Hydrogen peroxide + Methylammonium; enzyme: Amine oxidase [flavin-containing] A (MAOA), Amine oxidase [flavin-containing] B (MAOB); EC 1.4.3.4; in Mitochondrion
6. NADH + Oxygen + N-Desmethylcitalopram => Water + Formaldehyde + Didemethylcitalopram + NAD; enzyme: Cytochrome P450 2D6 (CYP2D6); EC 1.14.14.1; in Endoplasmic Reticulum Membrane
7. Didemethylcitalopram + Water + Oxygen => Ammonia + Citalopram aldehyde + Hydrogen peroxide; enzyme: Amine oxidase [flavin-containing] A (MAOA), Amine oxidase [flavin-containing] B (MAOB); EC 1.4.3.4; in Mitochondrion

Regulation
Inhibition (-): Citalopram inhibition of Sodium-dependent serotonin transporter; Sodium-dependent serotonin transporter (SLC6A4) [Cell Membrane]; Citalopram

Linked pathways
Citalopram inhibition of Sodium-dependent serotonin transporter

Proteins
Cytochrome P450 2D6 (CYP2D6, P10635); Cytochrome P450 3A7 (CYP3A7, P24462); Amine oxidase [flavin-containing] B (MAOB, P27338); Amine oxidase [flavin-containing] A (MAOA, P21397); Cytochrome P450 2C19 (CYP2C19, P33261); Aldehyde oxidase (AOX1, Q06278); Sodium-dependent serotonin transporter (SLC6A4, P31645)

Metabolites
Ammonia; Citalopram; Citalopram N-oxide; Citalopram aldehyde; Citalopram propionic acid; Didemethylcitalopram; Dimethylamine; Formaldehyde; Hydrogen peroxide; Methylammonium; N-Desmethylcitalopram; NAD; NADH; Oxygen; Water

References
PMID 10860138, PMID 15600376, PMID 8452685, PMID 7681602, PMID 7684072, PMID 3418353, PMID 3387449, PMID 1886775, PMID 2023912, PMID 8515265, PMID 17022944, PMID 23857892, PMID 8248161, PMID 2574001, PMID 15768052, PMID 21289075

Pathway: Citalopram Metabolism Pathway (SMP0000627, PW000603)